SNX7: innate immunity interactions
Curated in InnateDB. Organism: Homo sapiens.

PLCG1 interacts with SNX7 (physical association). peptide array, PMID 17474147